Relations of Homo sapiens CPT1C in HumanCyc, through Pathway Commons
These relations were computed from reaction records, so a cited paper may support only one of the underlying steps.

CPT1C catalyses a step that follows the step catalysed by AANAT [PMID 44, 3955080, 7551818, 7977144, 8214594, 8491807 and 31 more]; ABHD5; ACAA1; ACAT1 [PMID 17371050]; ACAT2 [PMID 44, 3955080, 7551818, 7977144, 8214594, 8491807 and 29 more]; ACOT1 [PMID 16940157]; ACOT12 [PMID 44, 3955080, 6109001, 7551818, 7977144, 8214594 and 31 more]; ACOT2 [PMID 16940157]; ACOT4 [PMID 16940157]; ACOT7; ACOT8; ACOT9; ACSBG1; ACSBG2; ACSL1 [PMID 44, 1531127, 1988962, 3955080, 7551818, 7977144 and 32 more]; AGPAT1 [PMID 44, 838734, 3955080, 7551818, 7977144, 8214594 and 29 more]; AGPAT2 [PMID 44, 3955080, 7551818, 7977144, 8214594, 8491807 and 28 more]; AGPAT3; AGPAT4 [PMID 44, 3955080, 6361812, 7551818, 7977144, 8132483 and 31 more]; AGPAT5 [PMID 44, 3955080, 7551818, 7977144, 8214594, 8491807 and 28 more]; ALAS1 [PMID 2095458]; ALAS2 [PMID 2095458]; AWAT1; AWAT2; BAAT [PMID 44, 1988962, 3955080, 7551818, 7977144, 8214594 and 42 more].
CPT1C catalyses a step that follows the step catalysed by BBOX1 [PMID 44, 1988962, 3955080, 7551818, 7977144, 8214594 and 31 more]; CERS1 [PMID 9872981]; CERS2 [PMID 18165233, 20110363]; CERS3 [PMID 22038835]; CERS4 [PMID 12912983]; CERS5 [PMID 16100120]; CERS6 [PMID 15823095, 25295788]; CHAT [PMID 44, 3955080, 7551818, 7977144, 8214594, 8491807 and 29 more]; CLYBL [PMID 24334609]; COASY [PMID 44, 3955080, 7551818, 7977144, 8214594, 8491807 and 29 more]; CRAT [PMID 12526798]; CROT [PMID 10486279]; DGAT1 [PMID 44, 3955080, 7551818, 7977144, 8214594, 8491807 and 29 more]; DGAT2 [PMID 44, 3955080, 7551818, 7977144, 8214594, 8491807 and 29 more]; DLAT [PMID 2198287]; ELOVL1 [PMID 23689133]; ELOVL2 [PMID 6361812, 8132483, 12371743, 14598172, 18175080, 20591710]; ELOVL4 [PMID 44, 3955080, 7551818, 7977144, 8214594, 8491807 and 31 more]; ELOVL5 [PMID 6361812, 8132483, 10970790, 14598172, 18175080, 20591710]; ELOVL6 [PMID 6361812, 8132483, 11567032, 14598172, 18175080, 20591710]; ELOVL7 [PMID 21959040]; FAR1 [PMID 15220348]; FAR2; FASN [PMID 44, 1988962, 2669958, 3955080, 7551818, 7567999 and 33 more]; GCAT.
CPT1C catalyses a step that follows the step catalysed by GLYAT; GLYATL1; GLYATL2; GNPAT [PMID 44, 3955080, 7551818, 7977144, 8214594, 8491807 and 30 more]; GNPNAT1 [PMID 44, 3955080, 7551818, 7977144, 8214594, 8491807 and 28 more]; GPAM; GPAT2; GPAT3; GPAT4 [PMID 44, 3955080, 7551818, 7977144, 8214594, 8491807 and 28 more]; HGSNAT; HIBCH [PMID 44, 3955080, 7551818, 7977144, 8214594, 8491807 and 30 more]; HMGCR [PMID 44, 3955080, 6833883, 7551818, 7977144, 8214594 and 32 more]; HMGCS1 [PMID 44, 1358203, 3955080, 7551818, 7913309, 7977144 and 30 more]; HMGCS2 [PMID 44, 1358203, 3955080, 7551818, 7893153, 7977144 and 30 more]; KAT2A [PMID 29211711]; LCLAT1; LPCAT1; LPCAT2; LPCAT3; LPCAT4; LRAT; MBOAT1; MBOAT2 [PMID 6361812, 8132483, 14598172, 18175080, 20591710]; MBOAT7 [PMID 6361812, 8132483, 14598172, 18175080, 20591710]; MOGAT1 [PMID 44, 3955080, 7551818, 7977144, 8214594, 8491807 and 28 more].
CPT1C catalyses a step that follows the step catalysed by MOGAT2 [PMID 44, 3955080, 7551818, 7977144, 8214594, 8491807 and 28 more]; MOGAT3; NAA20 [PMID 18570629]; NAA25 [PMID 18570629]; NAGS [PMID 7126172]; NAT1; NAT2; NAT8; NMT1; NMT2; SAT1 [PMID 44, 3955080, 7551818, 7873553, 7977144, 8214594 and 30 more]; SAT2 [PMID 44, 3955080, 7551818, 7977144, 8214594, 8491807 and 29 more]; SLC27A2 [PMID 44, 3955080, 7551818, 7977144, 8214594, 8491807 and 33 more]; SOAT1 [PMID 44, 3955080, 7551818, 7977144, 8214594, 8407899 and 32 more]; SOAT2 [PMID 44, 3955080, 7551818, 7977144, 8214594, 8491807 and 29 more]; SPTLC1 [PMID 44, 3955080, 7551818, 7977144, 8214594, 8491807 and 29 more]; SPTLC2 [PMID 44, 3955080, 7551818, 7977144, 8214594, 8491807 and 29 more]; SPTLC3 [PMID 9363775]; SPTSSA [PMID 9363775]; VDAC1; VDAC2; VDAC3.
CPT1C catalyses a step that precedes the step catalysed by AACS [PMID 44, 1988962, 3955080, 7551818, 7977144, 8214594 and 32 more]; ABHD14B [PMID 31478652]; ACAA1 [PMID 6766863, 11330072]; ACAA2 [PMID 18371312]; ACAT1 [PMID 5725512, 17371050]; ACAT2 [PMID 44, 1988962, 3955080, 7551818, 7977144, 8214594 and 31 more]; ACLY [PMID 44, 1988962, 2295639, 3955080, 7551818, 7977144 and 32 more]; ACSBG1; ACSBG2 [PMID 44, 1988962, 3955080, 7551818, 7977144, 8214594 and 32 more]; ACSF3 [PMID 21846720]; ACSL1 [PMID 44, 1531127, 1988962, 3955080, 7551818, 7977144 and 33 more]; ACSL3 [PMID 44, 1531127, 1988962, 3955080, 7551818, 7977144 and 32 more]; ACSL6 [PMID 15655248]; ACSM1 [PMID 10434065, 11470804]; ACSM3; ACSM4; ACSM5; ACSM6; ACSS1; ACSS2 [PMID 44, 1988962, 3955080, 7551818, 7977144, 8214594 and 32 more]; ACSS3; ALDH1B1; ALDH3A1 [PMID 44, 1988962, 3955080, 6884990, 7551818, 7977144 and 32 more]; ALDH3B1 [PMID 44, 1988962, 3955080, 6884990, 7551818, 7977144 and 32 more]; ALDH3B2 [PMID 44, 1988962, 3955080, 6884990, 7551818, 7977144 and 32 more].
CPT1C catalyses a step that precedes the step catalysed by ALDH6A1 [PMID 1527093, 10947204]; AWAT1; AWAT2; BCKDHA [PMID 2365818, 3718468, 9621512]; BCKDHB [PMID 2365818, 3718468, 9621512]; CRAT [PMID 12526798]; CROT [PMID 10486279]; DBT [PMID 2365818, 3718468, 9621512]; DHTKD1 [PMID 23141293]; DLD [PMID 2365818, 3718468, 9621512]; FAR1 [PMID 15220348]; FAR2; GNPAT [PMID 9536089]; HADHB [PMID 7639525]; SCP2 [PMID 10706581]; SLC27A2 [PMID 44, 1988962, 3955080, 7551818, 7977144, 8214594 and 37 more]; SLC27A4 [PMID 9, 44, 2009, 1988962, 3955080, 7551818 and 40 more]; SLC27A5 [PMID 44, 1988962, 3955080, 7551818, 7977144, 8214594 and 34 more]; SOAT1 [PMID 9020103, 9857049]; SOAT2 [PMID 9756920].
CPT1C controls consumption of (R)-carnitine [PMID 44, 1988962, 3955080, 7551818, 7977144, 8214594 and 30 more]; palmitoyl-CoA(4-) [PMID 1988962].
CPT1C controls production of O-palmitoyl-L-carnitine [PMID 1988962]; coenzyme A(4-) [PMID 44, 1988962, 3955080, 7551818, 7977144, 8214594 and 30 more].